Ortholog: transcription initiation factor TFIID subunit 5
KEGG ortholog K03130
Symbol: TAF5

[Pathways]
  Basal transcription factors (map03022)

[Functional classification]
  KEGG Orthology (KO) > Brite Hierarchies > Protein families: genetic information processing > Transcription machinery
  KEGG Orthology (KO) > Brite Hierarchies > Protein families: genetic information processing > Chromosome and associated proteins
  Transcription machinery > Eukaryotic type > RNA polymerase II system > Basal transcription factors > TFIID
  Transcription machinery > Eukaryotic type > RNA polymerase II system > Coactivators > SAGA/TFTC/STAGA complex
  Chromosome and associated proteins > Eukaryotic type > Histone modification proteins > HAT complexes > PCAF complex
  Chromosome and associated proteins > Eukaryotic type > Histone modification proteins > HAT complexes > STAGA complex
  Chromosome and associated proteins > Eukaryotic type > Histone modification proteins > HAT complexes > TFTC complex
  Chromosome and associated proteins > Eukaryotic type > Histone modification proteins > HAT complexes > SAGA complex
  Chromosome and associated proteins > Eukaryotic type > Histone modification proteins > HAT complexes > SLIK complex

[Genes in model organisms]
  Homo sapiens (human): TAF5L, TAF5
  Mus musculus (house mouse): Taf5l, Taf5
  Drosophila melanogaster (fruit fly): wda, can, Taf5
  Caenorhabditis elegans (nematode): taf-5
  Saccharomyces cerevisiae (budding yeast): TAF5
  Arabidopsis thaliana (thale cress): TAF5
  Rattus norvegicus (rat): Taf5, Taf5l1
  Danio rerio (zebrafish): taf5l, taf5
  Schizosaccharomyces pombe (fission yeast): taf5, taf51
  Oryza sativa japonica (Japanese rice): 4341679, 4342682

[Cross-references]
  GO: 0016251

[References]
  Sanders SL et al. Molecular characterization of Saccharomyces cerevisiae TFIID. Mol Cell Biol 22:6000-13 (2002) doi:10.1128/MCB.22.16.6000-6013.2002
